MNXR205304: reaction in the MetaNetX namespace

Reaction: sulfochenodeoxycholate (MNXM1560471) + H2O (WATER) = H(+) (MNXM1) + sulfate (MNXM58) + chenodeoxycholate (MNXM727182)
Mass and charge balanced.

The same reaction in each source database:
- VMH HMR_1730: Water + sulfochenodeoxycholate => h + sulfate + Chenodiol
